Regulator: DMRT3 (doublesex and mab-3 related transcription factor 3)
Species: Homo sapiens
Database: CollecTRI2
Regulator class: DNA-binding transcription factor
Content: signed links from curated resources and from text mining of abstracts (ExTRI2); counts in brackets are statements of an increase or a decrease

Activated targets (2):
- NEUROG2 (neurogenin 2): ExTRI2; PMID 23679989
- SND1 (staphylococcal nuclease and tudor domain containing 1): ExTRI2; PMID 31579913

Repressed targets (2):
- ESR1 (estrogen receptor 1): ExTRI2 (0 up, 2 down); PMID 32553473
- GSX2 (GS homeobox 2): ExTRI2; PMID 30143575
